Text mining of the figure suggests these Mus musculus genes: Il6, H30, Akt1

Caption: The MMTS network. The orange nodes represent the two core genes, the pink nodes represent gut microbes, the blue nodes represent gut metabolites, and the green nodes represent signaling pathways. The edges indicate the associations between two nodes. hsa04151: PI3K-Akt signaling pathway, hsa04933: AGE-RAGE signaling pathway in diabetic complications, hsa04625: C-type lectin receptor signaling pathway, hsa04066: HIF-1 signaling pathway, hsa04620: Toll-like receptor signaling pathway, hsa04668: TNF signaling pathway, hsa04926: Relaxin signaling pathway, hsa04010: MAPK signaling pathway, hsa04660: T cell receptor signaling pathway, hsa04012: ErbB signaling pathway, hsa04722: Neurotrophin signaling pathway, hsa04919: Thyroid hormone signaling pathway, hsa04071: Sphingolipid signaling pathway, hsa04915: Estrogen signaling pathway, hsa04024: cAMP signaling pathway, hsa04014: Ras signaling pathway, hsa04370: VEGF signaling pathway, hsa04917: Prolactin signaling pathway, hsa04662: B cell receptor signaling pathway, hsa04068: FoxO signaling pathway, hsa04022: cGMP-PKG signaling pathway, hsa04062: Chemokine signaling pathway, hsa04910:Insulin signaling pathway, hsa04371: Apelin signaling pathway, hsa04072: Phospholipase D signaling pathway hsa04630: JAK-STAT signaling pathway, hsa04664: Fc epsilon RI signaling pathway, hsa04920: Adipocytokine signaling pathway, hsa04657: IL-17 signaling pathway, hsa04621: NOD-like receptor signaling pathway
Paper: The identification of metabolites from gut microbiota in autism spectrum disorder via network pharmacology. Fushen Zhang, et al. Sci Rep. 2025;15(NA). PMC12394449, F5
Pathway figure: MMTS network
